Candidate Homo sapiens genes, from OCR of the figure and alias matching: RORC, RORB, PER3, PER1, NR1D2, NR1D1, NPAS2, CRY2, CLOCK, AIPL1, CRY1, AR

Caption: Functional effects of core clock genes in metastatic pathways. (A) Global percentage of signalling in which a clock gene has effect on this pathway. (B) Heatmap showing clock genes that have function (inhibit or activate). (C) This network shows the relationship between clock genes and pathways by a line connection. The solid line means activation, and the dashed line means inhibition. The number of patients with colorectal cancer (n = 461)
Paper: The genomic and transcriptomic landscapes of clock genes reveal the significance of circadian rhythm in the progression and immune microenvironment of metastatic colorectal cancer. Long Zhang, et al. Clin Transl Med. 2022 Mar;12(3):e755. PMC8926903, F1
Pathway figure: Genomic and transcriptomic landscapes of clock genes reveal the significance of circadian rhythm in the progression and immune microenvironment of metastatic colorectal cancer
